Data on one enzyme class from the literature (BRENDA) (part 2 of 3)
Reaction: GTP + H2O = GDP + phosphate

Gras, S.; Chaumont, V.; Fernandez, B.; Carpentier, P.; Charrier-Savournin, F.; Schmitt, S.; Pineau, C.; Flament, D.; Hecker, A.; Forterre, P.; Armengaud, J.; Housset, D. Structural insights into a new homodimeric self-activated GTPase family (2007), EMBO Rep., 8, 569-575.
Organisms: Pyrococcus abyssi
Natural substrates and products: GTP + H2O => GDP + phosphate
Metals and ions: Mg2+
Specific activity: 0.012 µmol/min/mg (intrinsic GTPase activity)
Post-translational modification: phosphoprotein (PAB0955 is able to phosphorylate itself in vitro at 80°C only in the presence of GTP and Mg2+ ions)
Subunits: homodimer
pH optimum: 7 (GTPase assay)
Temperature optimum: 80 °C (GTPase assay)
Crystal structure: the crystal structure of PAB0955, free and in complex with six different nucleotides, is determined

Stengel, K.F.; Holdermann, I.; Wild, K.; Sinning, I. The structure of the chloroplast signal recognition particle (SRP) receptor reveals mechanistic details of SRP GTPase activation and a conserved membrane targeting site (2007), FEBS Lett., 581, 5671-5676.
Organisms: Arabidopsis thaliana
Natural substrates and products: GTP + H2O => GDP + phosphate
Localisation: chloroplast; membrane
Crystal structure: the crystal structure of cpFtsY with bound malonate is solved at 1.75 A resolution
Cloning: cpFtsY is cloned and expressed in Escherichia coli

Angelini, S.; Boy, D.; Schiltz, E.; Koch, H.G. Membrane binding of the bacterial signal recognition particle receptor involves two distinct binding sites (2006), J. Cell Biol., 174, 715-724.
Organisms: Escherichia coli
Natural substrates and products: GTP + H2O => GDP + phosphate
Inhibitors (-): membrane association of FtsY is stabilized by blocking its GTPase activity
Localisation: membrane
Variants: A334W (mutant, exhibits no significant GTP hydrolysis); G455V (mutant, defective in SRP-FtsY complex formation); G455W (mutant, exhibits no significant GTP hydrolysis and defective in SRP-FtsY complex formation)
Subunits: heterodimer (SRP-FtsY complex)
Molecular weight: 54000 Da (calculated mass, it migrates in SDS-PAGE as a 90 kDa band); 400000 Da (FtsY-SecY translocon complex)
Cloning: into the vectors pTD37 and pET22b

Shan, S.O.; Chandrasekar, S.; Walter, P. Conformational changes in the GTPase modules of the signal reception particle and its receptor drive initiation of protein translocation (2007), J. Cell Biol., 178, 611-620.
Organisms: Escherichia coli
Natural substrates and products: GTP + H2O => GDP + phosphate
Metals and ions: Mg2+
Localisation: membrane (microsomal membrane)
Post-translational modification: ribonucleoprotein (the Ffh protein binds to the 4.5S SRP RNA)
Variants: A143W (mutant, GTPase activation defective); A144W (mutant, GTPase activation defective); A335W (mutant, GTPase activation defective); A336W (mutant, GTPase activation defective); E475K (mutant, complex formation defective); G455W (mutant, complex formation defective); K399A (mutant, complex formation defective); N302A (mutant, GTPase activation defective); Q109A (mutant, GTPase activation defective); R141A (mutant, GTPase activation defective); R194A (mutant, GTPase activation defective); R333A (mutant, GTPase activation defective); R386A (mutant, GTPase activation defective); T307A (mutant, complex formation and GTPase activation defective)
Subunits: heterodimer (SRP-FtsY complex)

Chandrasekar, S.; Chartron, J.; Jaru-Ampornpan, P.; Shan, S.O. Structure of the chloroplast signal recognition particle (SRP) receptor: domain arrangement modulates SRP-receptor interaction (2008), J. Mol. Biol., 375, 425-436.
Organisms: Arabidopsis thaliana, Escherichia coli
Natural substrates and products: GTP + H2O => GDP + phosphate [Escherichia coli, Arabidopsis thaliana]
Localisation: chloroplast [Arabidopsis thaliana]
Variants: F240V (mutation in the N-domain modulates the interaction kinetic between Ffh and FtsY) [Escherichia coli]; F33L (mutation in the N-domain modulates the interaction kinetic between cpSRP54 and cpFtsY) [Arabidopsis thaliana]; F71V (mutation in the N-domain modulates the interaction kinetic between cpSRP54 and cpFtsY) [Arabidopsis thaliana]; L199F (mutation in the N-domain modulates the interaction kinetic between Ffh and FtsY) [Escherichia coli]
Subunits: heterodimer (cpSRP54-cpFtsY complex) [Arabidopsis thaliana]; heterodimer (Ffh-FtsY complex) [Escherichia coli]
Crystal structure: the crystal structure of cpFtsY at 2.0 A resolution is reported [Arabidopsis thaliana]
Renaturation: mutant cpFtsY is refolded after treatment with 8 M urea [Arabidopsis thaliana]

Gawronski-Salerno, J.; Freymann, D.M. Structure of the GMPPNP-stabilized NG domain complex of the SRP GTPases Ffh and FtsY (2007), J. Struct. Biol., 158, 122-128.
Organisms: Thermus aquaticus
Natural substrates and products: GTP + H2O => GDP + phosphate
Metals and ions: I-; K+; Mg2+
Subunits: heterodimer (Ffh-FtsY complex)
Crystal structure: the structure of the GMPPNP-stabilized complex of Thermus aquaticus Ffh and FtsY NG domains is determined at 1.97 A resolution
Cloning: a construct of Thermus aquaticus FtsY in which the first 20 amino acids are deleted is subsequently expressed; the NG domain of Thermus aquaticus Ffh is cloned and subsequently expressed
Purification: Ffh NG is purified, the Ffh NG-FtsY NGd20 complex is purified using ion exchange chromatography, a Q Sepharose and a SP Sepharose column; FtsY NGd20 is purified, the Ffh NG-FtsY NGd20 complex is purified using ion exchange chromatography, a Q Sepharose and a SP Sepharose column

Salvetti, S.; Ghelardi, E.; Celandroni, F.; Ceragioli, M.; Giannessi, F.; Senesi, S. FlhF, a signal recognition particle-like GTPase, is involved in the regulation of flagellar arrangement, motility behaviour and protein secretion in Bacillus cereus (2007), Microbiology, 153, 2541-2552.
Organisms: Bacillus cereus
Natural substrates and products: GTP + H2O => GDP + phosphate
Variants: DELTAflhF1 (flhF fragment from bp +282 to +1071 relative to the translational initiation site); DELTAflhF2 (flhF fragment from bp +210 to +685 relative to the translational initiation site)
Molecular weight: 50200 Da (calculated molecular mass of the putative protein)
pI: 5.93 (calculated pI-value of the putative protein)
Cloning: the Escherichia coli strain TOP10 is used for general cloning stategies and the strain SCS110 as an intermediary host in Bacillus cereus transformation experiments, the vectors pRN5101 and pDG148 are used

Gawronski-Salerno, J.; Coon, J.S.; Focia, P.J.; Freymann, D.M. X-ray structure of the T. aquaticus FtsY:GDP complex suggests functional roles for the C-terminal helix of the SRP GTPases (2007), Proteins, 66, 984-995.
Organisms: Thermus aquaticus
Natural substrates and products: GTP + H2O => GDP + phosphate
Subunits: heterodimer (FtsY and Ffh assemble in a GTP-dependent manner to form a heterodimeric SRP targeting complex)
pH optimum: 7.5 (GTPase assay)
Temperature optimum: 42 °C (GTPase assay)
Crystal structure: the 2.1 A X-ray structure of FtsY from Thermus aquaticus bound to GDP is reported
Cloning: the vector pJGS3 expressing the protein FtsY NGd20, in which the N-terminal residues 2-20 of FtsY are deleted, is constructed by PCR-based site-directed mutagenesis of pTB88 for expression in Escherichia coli Rosetta-2DE3 pLysS cells
Purification: the FtsY NGd20 protein is purified over a HiTrap Blue column, desalted, then passed over a HiTrap SP and a HiTrap Q Sepharose column

Siu, F.Y.; Spanggord, R.J.; Doudna, J.A. SRP RNA provides the physiologically essential GTPase activation function in cotranslational protein targeting (2007), RNA, 13, 240-250.
Organisms: Escherichia coli
Natural substrates and products: GTP + H2O => GDP + phosphate
Substrates and products: GTP + H2O => GDP + phosphate
Activators (+): 4.5S RNA stimulates GTPase activity in the SRP-FtsY complex in vitro and is essential for SRP function in vivo
Localisation: cytosol the SRP targets the ribosome-nascent chain complexes to the inner membrane by interacting with the SRP receptor; inner membrane the SRP targets the ribosome-nascent chain complexes to the inner membrane by interacting with the SRP receptor; ribosome the SRP targets the ribosome-nascent chain complexes to the inner membrane by interacting with the SRP receptor
Post-translational modification: ribonucleoprotein SRP comprises the Ffh protein and 4.5S RNA, which together recognize hydrophobic signal peptides as they emerge from translating ribosomes
Variants: 4.5S RNA tetraloop mutants UUCG, UUUU, CUUC, GUAA and GAAA
Subunits: heterodimer Ffh and FtsY associate into a heterodimer upon GTP binding, upon GTP hydrolysis Ffh and FtsY dissociate
kcat (1/s): 0.021 GTP maximal rate constant for the GTPase activity of the SRP-FtsY complex, UUUU mutant; 0.037 GTP maximal rate constant for the GTPase activity of the SRP-FtsY complex, no RNA; 0.053 GTP maximal rate constant for the GTPase activity of the SRP-FtsY complex, UUCG mutant; 0.14 GTP maximal rate constant for the GTPase activity of the SRP-FtsY complex, GUAA mutant; 0.182 GTP maximal rate constant for the GTPase activity of the SRP-FtsY complex, GAAA mutant; 0.223 GTP maximal rate constant for the GTPase activity of the SRP-FtsY complex, wild-type RNA; 0.253 GTP maximal rate constant for the GTPase activity of the SRP-FtsY complex, CUUC mutant

Brooks, M.A.; Ravelli, R.B.; McCarthy, A.A.; Strub, K.; Cusack, S. Structure of SRP14 from the Schizosaccharomyces pombe signal recognition particle (2009), Acta Crystallogr. Sect. D, 65, 421-433.
Organisms: Schizosaccharomyces pombe
Substrates and products: GTP + H2O -> GDP + phosphate
Subunits: homodimer (subunit SRP14, X-ray crystallography)
Crystal structure: hanging drop vapour diffusion method, at 21°C, using 50 mM cacodylic acid pH 6.5, 22% (w/v) PEG 4000, and 50 mM sodium acetate
Cloning: expressed in Escherichia coli BL21-AI cells
Purification: HiPrep heparin Sepharose column chromatography, SP Sepharose column chromatography, and Superdex 75 gel filtration

Abe, K.; Hattori, T.; Isobe, T.; Kitagawa, K.; Oda, T.; Uchida, C.; Kitagawa, M. Pirh2 interacts with and ubiquitylates signal recognition particle receptor beta subunit (2008), Biomed. Res., 29, 53-60.
Organisms: Homo sapiens
Substrates and products: the RING-H2 type E3 ubiquitin ligase Pirh2 (p53-inducible protein with RING-H2 domain) poly-ubiquitylates the signal recognition particle receptor beta subunit in an intact RING finger domain-dependent manner in vivo and in vitro, Pirh2 preferentially utilizes lysine residues 6 and 29 of the ubiquitin to mediate the formation of polyubiquitin chains on the signal recognition particle receptor beta subunit
Localisation: endoplasmic reticulum
Cloning: expressed in Escherichia coli BL21-CodonPlus(DE3) cells and in COS-1 cells
Purification: glutathione Sepharose column chromatography

Ananthamurthy, K.; Kathir, K.M.; Kumar, T.K.; Kight, A.; Goforth, R.L.; Henry, R. 1H, 13C and 15N resonance assignments of the C-terminal domain of the 43 kDa subunit of the chloroplast signal recognition particle (2008), Biomol. NMR Assign., 2, 37-39.
Organisms: Arabidopsis thaliana
Localisation: chloroplast
Subunits: heterodimer (1 * 54000 + 1 * 43000, chloroplast signal recognition particle is a heterodimer consisting of a 54 kDa GTPase (cpSRP54) subunit, and a 43 kDa subunit (cpSRP43))
Molecular weight: 43000 Da (1 * 54000 + 1 * 43000, chloroplast signal recognition particle is a heterodimer consisting of a 54 kDa GTPase (cpSRP54) subunit, and a 43 kDa subunit (cpSRP43)); 54000 Da (1 * 54000 + 1 * 43000, chloroplast signal recognition particle is a heterodimer consisting of a 54 kDa GTPase (cpSRP54) subunit, and a 43 kDa subunit (cpSRP43))
Cloning: expressed in Escherichia coli BL21 cells
Purification: glutathione Sepharose column chromatography

Rosch, J.W.; Vega, L.A.; Beyer, J.M.; Lin, A.; Caparon, M.G. The signal recognition particle pathway is required for virulence in Streptococcus pyogenes (2008), Infect. Immun., 76, 2612-2619.
Organisms: Streptococcus pyogenes, Streptococcus pyogenes HSC5
Natural substrates and products: the signal recognition particle pathway is important for virulence factor secretion in Streptococcus pyogenes [Streptococcus pyogenes, Streptococcus pyogenes HSC5]

Marty, N.J.; Rajalingam, D.; Kight, A.D.; Lewis, N.E.; Fologea, D.; Kumar, T.K.; Henry, R.L.; Goforth, R.L. The membrane-binding motif of the chloroplast signal recognition particle receptor (cpFtsY) regulates GTPase activity (2009), J. Biol. Chem., 284, 14891-14903.
Organisms: Pisum sativum
Natural substrates and products: the cpFtsY membrane-binding motif plays a critical role in the intramolecular communication that regulates cpSRP receptor functions at the membrane
Substrates and products: GTP + H2O -> GDP + phosphate
Localisation: chloroplast
Source tissue: seedling
Variants: F48A (the cpFtsY mutant exhibits a GTP hydrolysis rate 4times greater than wild type cpFtsY in the absence of liposomes, the mutation reduces light-harvesting chlorophyll-binding protein integration efficiency by nearly 80%); F49A (the mutation reduces light-harvesting chlorophyll-binding protein integration efficiency by nearly 40%)
Cloning: expressed in Escherichia coli

Kathir, K.M.; Rajalingam, D.; Sivaraja, V.; Kight, A.; Goforth, R.L.; Yu, C.; Henry, R.; Kumar, T.K. Assembly of chloroplast signal recognition particle involves structural rearrangement in cpSRP43 (2008), J. Mol. Biol., 381, 49-60.
Organisms: Arabidopsis thaliana
Subunits: heterodimer (cpSRP lacks an RNA moiety and functions as a heterodimer composed of a conserved 54-kDa guanosine triphosphatase (cpSRP54) and a unique 43-kDa subunit (cpSRP43))
Cloning: expressed in Escherichia coli BL21 (DE3) cells
Purification: glutathione Sepharose column chromatography

Dalley, J.A.; Selkirk, A.; Pool, M.R. Access to ribosomal protein Rpl25p by the signal recognition particle is required for efficient cotranslational translocation (2008), Mol. Biol. Cell, 19, 2876-2884.
Organisms: Saccharomyces cerevisiae
Natural substrates and products: Rpl25p plays a critical role in the recruitment of signal recognition particle to the ribosome
Localisation: ribosome

Maier, K.S.; Hubich, S.; Liebhart, H.; Krauss, S.; Kuhn, A.; Facey, S.J. An amphiphilic region in the cytoplasmic domain of KdpD is recognized by the signal recognition particle and targeted to the Escherichia coli membrane (2008), Mol. Microbiol., 68, 1471-1484.
Organisms: Escherichia coli, Escherichia coli MC1061
Natural substrates and products: the sensor protein KdpD requires the signal recognition particle for its targeting to the membrane, small amphiphilic region of 27 residues within the amino-terminal domain of KdpD (amino acids 22-48) is recognized by SRP and targets the protein to the membrane, depletion of the Ffh component of SRP largely inhibits KdpD insertion [Escherichia coli, Escherichia coli MC1061]
Purification: Ni-Sepharose column chromatography [Escherichia coli]

Egea, P.F.; Napetschnig, J.; Walter, P.; Stroud, R.M. Structures of SRP54 and SRP19, the two proteins that organize the ribonucleic core of the signal recognition particle from Pyrococcus furiosus (2008), PLoS ONE, 3, e3528.
Organisms: Pyrococcus furiosus
Substrates and products: GTP + H2O -> GDP + phosphate
Subunits: dimer (subunit SRP54, X-ray crystallography)
Crystal structure: GDP-bound subunit SRP54 and free subunit SRP19 are crystallized by hanging drop vapour diffusion method, crystals of SRP54 grow in 1.0-1.3 M lithium sulfate and 100 mM sodium acetate pH 5.0, crystals of SRP19 grow in 1.2-1.3 M sodium malonate and 100 mM sodium acetate pH 5.0
Cloning: expressed in Escherichia coli B834(DE3)-Rosetta2 cells
Purification: heat selective precipitation, cobalt-chelating affinity chromatography, gel filtration, and ion-exchange chromatography

Egea, P.F.; Tsuruta, H.; de Leon, G.P.; Napetschnig, J.; Walter, P.; Stroud, R.M. Structures of the signal recognition particle receptor from the archaeon Pyrococcus furiosus: implications for the targeting step at the membrane (2008), PLoS ONE, 3, e3619.
Organisms: Pyrococcus furiosus
Substrates and products: GTP + H2O -> GDP + phosphate
Molecular weight: 34900 Da (apo-enzyme, analytical ultracentrifugation and small-angle X-ray scattering); 35810 Da (apo-enzyme, calculated from amino acid sequence)
Crystal structure: free and GDP-magnesium-bound forms, hanging drop vapour diffusion method, the hexagonal form grows in 1.1-1.5 M ammonium phosphate and 100 mM sodium acetate pH 5.0. The monoclinic form grows in 0.9-1.2 M lithium sulfate, 0.4-0.6 M ammonium sulfate, and 100 mM sodium citrate pH 5.0. For the GDP-bound structure, best crystals grow in 14-17% (w/v) PEG 8000 and 100 mM Tris pH 8.0
Cloning: expressed in Escherichia coli BL21(DE3)-Rosetta2 cells
Purification: heat selective precipitation, cobalt-chelating affinity chromatography, gel filtration, and ion-exchange chromatography

van Nues, R.W.; Leung, E.; McDonald, J.C.; Dantuluru, I.; Brown, J.D. Roles for Srp72p in assembly, nuclear export and function of the signal recognition particle (2008), RNA Biol., 5, 73-83.
Organisms: Saccharomyces cerevisiae, Saccharomyces cerevisiae JDY819
Substrates and products: GTP + H2O -> GDP + phosphate [Saccharomyces cerevisiae, Saccharomyces cerevisiae JDY819]

Buskiewicz, I.A.; Joeckel, J.; Rodnina, M.V.; Wintermeyer, W. Conformation of the signal recognition particle in ribosomal targeting complexes (2009), RNA, 15, 44-54.
Organisms: Escherichia coli, Escherichia coli MRE 600
Substrates and products: GTP + H2O -> GDP + phosphate [Escherichia coli, Escherichia coli MRE 600]
Localisation: ribosome [Escherichia coli]
Cloning: expressed in Escherichia coli BL21(DE3) cells [Escherichia coli]

Stengel, K.F.; Holdermann, I.; Cain, P.; Robinson, C.; Wild, K.; Sinning, I. Structural basis for specific substrate recognition by the chloroplast signal recognition particle protein cpSRP43 (2008), Science, 321, 253-256.
Organisms: Arabidopsis thaliana
Natural substrates and products: light-harvesting chlorophyll a/b binding proteins are posttranslationally targeted to the thylakoid membrane by cpSRP, a heterodimer formed by cpSRP54 and cpSRP43
Localisation: chloroplast
Variants: L164Y (the mutant shows no interaction with synthetic L18 peptide); Y204A (the mutant shows no interaction with synthetic L18 peptide)
Subunits: heterodimer (1 * 54000 + 1 * 43000, chloroplast signal recognition particle protein is a heterodimer formed by the subunits cpSRP54 and cpSRP43, X-ray crystallography)
Molecular weight: 43000 Da (1 * 54000 + 1 * 43000, chloroplast signal recognition particle protein is a heterodimer formed by the subunits cpSRP54 and cpSRP43, X-ray crystallography); 54000 Da (1 * 54000 + 1 * 43000, chloroplast signal recognition particle protein is a heterodimer formed by the subunits cpSRP54 and cpSRP43, X-ray crystallography)
pI: 4.4 (subunit cpSRP43)
Crystal structure: subunit cpSRP43 in complex with a synthetic L18 peptide, hanging drop vapour diffusion method, using

Nguyen, T.X.; Chandrasekar, S.; Neher, S.; Walter, P.; Shan, S.O. Concerted complex assembly and GTPase activation in the chloroplast signal recognition particle (2011), Biochemistry, 50, 7208-7217.
Organisms: Arabidopsis thaliana
Natural substrates and products: GTP + H2O -> GDP + phosphate
Function: concerted complex assembly and GTPase activation occurs in the chloroplast signal recognition particle. In contrast to the cytosolic homologues, GTPase activation in the chloroplast SRP-SR complex contributes marginally to the targeting of LHC proteins. Complex assembly and GTPase activation are highly coupled in the chloroplast SRP and SR and suggest that the chloroplast GTPases may forego the GTPase activation step as a key regulatory point. Homology model of the cpSRP54·cpFtsY complex based on superposition of the crystal structure of apo-cpFtsY onto that of Thermus aquaticus SR, i.e. FtsY, in complex with Ffh. Thermodynamic and kinetics for formation of the cpSRP54-cpFtsY complex, formed by wild-types and mutants, detailed overview. IBD loops play essential roles in both complex assembly and GTPase activation; physiological function (the universally conserved signal recognition particle, SRP, and SRP receptor, SR, mediate the cotranslational targeting of proteins to cellular membranes. In contrast, a unique chloroplast SRP in green plants is primarily dedicated to the post-translational targeting of light harvesting chlorophyll a/b binding proteins. In both pathways, dimerization and activation between the SRP and SR GTPases mediate the delivery of cargo. Efficient assembly of the cpSRP54-cpFtsY complex is crucial for the targeting and integration of LHCP, whereas GTPase activation and/or GTP hydrolysis plays a modulatory role to help enhance the efficiency of targeting)
Localisation: chloroplast (chloroplast SRP); cytosol (cytosolic SRP)
Source tissue: leaf
Variants: A142W (site-directed mutagenesis, the mutant cpSRP54 exhibits the same GTP-dependent complex assembly kinetics as wild-type cpSRP54); A143L (site-directed mutagenesis, mutant cpSRP54 GTP-dependent complex assembly kinetics compared to the wild-type cpSRP54, overview); A143W (site-directed mutagenesis, mutant cpSRP54 GTP-dependent complex assembly kinetics compared to the wild-type cpSRP54, overview); A168W (site-directed mutagenesis, mutant cpSRP54 GTP-dependent complex assembly kinetics compared to the wild-type cpSRP54, overview); A169L (site-directed mutagenesis, mutant cpSRP54 GTP-dependent complex assembly kinetics compared to the wild-type cpSRP54, overview); A169W (site-directed mutagenesis, mutant cpSRP54 GTP-dependent complex assembly kinetics compared to the wild-type cpSRP54, overview); D137A (site-directed mutagenesis, mutant cpSRP54 GTP-dependent complex assembly kinetics compared to the wild-type cpSRP54, overview); D163A (site-directed mutagenesis, mutant cpSRP54 GTP-dependent complex assembly kinetics compared to the wild-type cpSRP54, overview); binding kinetics and competing inhibitions with several bacterial cpFtsY mutants, affinities of mutant bacterial cpFtsYs for cpSRP54, and complex formations, overview; R140A (site-directed mutagenesis, mutant cpSRP54 GTP-dependent complex assembly kinetics compared to the wild-type cpSRP54, overview); R166A (site-directed mutagenesis, mutant cpSRP54 GTP-dependent complex assembly kinetics compared to the wild-type cpSRP54, overview)
Subunits: homology modeling and structure analysis, overview
Temperature optimum: 25 °C (assay at)
Cloning: expression of wild-type and mutant cpSRP54 in Escherichia coli strain Rosetta BL21
Purification: recombinant wild-type and mutant cpSRP54 from Escherichia coli strain Rosetta BL21 by two steps of cation exchange chromatography

Ataide, S.; Schmitz, N.; Shen, K.; Ke, A.; Shan, S.; Doudna, J.; Ban, N. The crystal structure of the signal recognition particle in complex with its receptor (2011), Science, 331, 881-886.
Organisms: Escherichia coli
Function: physiological function (together with its receptor SR, signal recognition particle, SRP, mediates the GTP-dependent delivery of translating ribosomes bearing signal sequences to translocons on the target membrane. The activated SRP:SR GTPase complex binds the distal end of the SRP hairpin RNA where GTP hydrolysis is stimulated. The SRP:SR GTPase complex initially assembles at the tetraloop end of the SRP RNA and then relocalizes to the opposite end of the RNA. This rearrangement provides a mechanism for coupling GTP hydrolysis to the handover of cargo to the translocon)
Crystal structure: signal recognition particle in complex with its receptor, X-ray diffraction structure determination and analysis at 3.94 A resolution

Shen, K.; Wang, Y.; Hwang Fu, Y.H.; Zhang, Q.; Feigon, J.; Shan, S.O. Molecular mechanism of GTPase activation at the signal recognition particle (SRP) RNA distal end (2013), J. Biol. Chem., 288, 36385-36397.
Organisms: Escherichia coli
Natural substrates and products: GTP + H2O -> GDP + phosphate
Substrates and products: GTP + H2O -> GDP + phosphate (conserved bases in loop D specifically catalyze GTP hydrolysis, a guanine at residue 86 can compete with and substitute for G83 as a catalytic base, loop E controls the action of the distal end docking sites)
Activators (+): signal recognition particle RNA (SRP RNA, the signal recognition particle RNA distal end triggers GTP hydrolysis in the signal recognition particle protein-SRP receptor GTPase, i.e. Ffh-FtsY GTPase, complex. An intact docking site at the distal end of SRP RNA is required to stimulate GTPase activation. Loop E plays a crucial role in GTPase activation by the SRP RNA)
Function: metabolism (in prokaryotic cells, the signal recognition particle consists of a SRP54 protein or Ffh and a 4.5S SRP RNA. Ffh contains a methionine-rich M domain, which binds the SRP RNA and the signal sequence on the translating ribosome. In addition, an NG domain in Ffh, comprising a GTPase G domain and a four-helix bundle N domain, forms a tight complex with a highly homologous NG domain in the SRP receptor, called FtsY in bacteria, in the presence of GTP. GTP hydrolysis at the end of the signal recognition particle cycle drives the disassembly of the Ffh-FtsY GTPase complex. The assembly of the signal recognition particle-FtsY GTPase complex and its GTPase activation require discrete conformational rearrangements in the signal recognition particle that are regulated by the RNC and the target membrane, respectively, thus ensuring the spatial and temporal precision of these molecular events during protein targeting, function of SRP RNA during co-translational protein targeting, overiew); bidentate interaction between the Ffh-FtsY GTPase complex and the distal end of the SRP RNA, overview. By modifying the GTPase docking interface, the efficiency of activation of the Ffh-FtsY GTPase complex can be specifically tuned. A guanine at residue 86 could compete with and substitute for G83 as a catalytic base. Conserved bases in loop D specifically catalyze GTP hydrolysis, a guanine at residue 86 can compete with and substitute for G83 as a catalytic base, loop E controls the action of the distal end docking sites; physiological function (the enzyme is involved in translocation of the signal recognition particle (SRP) RNA is a universally conserved and essential component of the SRP that mediates the co-translational targeting of proteins to the correct cellular membrane. During the targeting reaction, two functional ends in the signal recognition particle RNA mediate distinct functions. Whereas the RNA tetraloop facilitates initial assembly of two GTPases between the signal recognition particle and signal recognition particle receptor, this GTPase complex subsequently relocalizes about 100 A to the 5',3'-distal end of the RNA, a conformation crucial for GTPase activation and cargo handover)
Variants: C86A (mutations at C86 yield a more complex pattern: whereas C86A and C86U completely abolish GTPase activation by the RNA, C86 and C86G reduce GTPase activity by only 50%); C86G (mutations at C86 yield a more complex pattern: whereas C86A and C86U completely abolish GTPase activation by the RNA, DELTAC86 and C86G reduce GTPase activity by only 50%. Despite defective GTP hydrolysis, the G83A mutant shows any detectable defect in the efficiency of GTPase docking at the distal end); C86U (mutations at C86 yield a more complex pattern: whereas C86A and C86U completely abolish GTPase activation by the RNA, C86 and C86G reduce GTPase activity by only 50%); C87A/C97U (site-directed mutagenesis, combining C97U with C87A generates a superactive SRP RNA double mutant that hydrolyzes GTP 5.5fold faster than wild-type SRP RNA); C97U (site-directed mutagenesis, the mutant prolongs GTPase docking at the distal end, which correlates with its faster GTP hydrolysis rate); C97U/G99A (site-directed mutagenesis, combining G99A with C87A generate s a superactive SRP RNA double mutant that hydrolyzes GTP 4.6fold faster than wild-type SRP RNA); G83A (deletion or substitution of G83 by any other nucleotide completely abolishes the stimulatory effect of the SRP RNA on GTP hydrolysis. Despite defective GTP hydrolysis, the G83A mutant shows any detectable defect in the efficiency of GTPase docking at the distal end); G99A (site-directed mutagenesis, the mutant prolongs GTPase docking at the distal end, which correlates with its faster GTP hydrolysis rate); several mutants show higher GTPase activity than wild-type SRP RNA, most notably mutations at G99, U12, and C97. By modifying the GTPase docking interface, the efficiency of activation of the Ffh-FtsY GTPase complex can be specifically tuned. When G83 is mutated, substitution of C86 with guanine rescues the SRP RNA-mediated stimulation of GTPase activity to 50% of wild-type rate. Despite defective GTP hydrolysis, neither the G83A nor C86G mutant shows any detectable defect in the efficiency of GTPase docking at the distal end

Enzyme: EC 3.6.5.4: signal-recognition-particle GTPase.
Gras 2007, Names used: PAB0955
Stengel 2007, Names used: chloroplast SRP; cpFtsY; cpSRP; FtsY (membrane bound SRP receptor, member of SRP GTPases which form a subfamily within the signal recognition particle, MinD, BioD class of NTP binding proteins); signal-recognition-particle GTPase; SRP; SRP GTPase
Angelini 2006, Names used: FtsY; signal recognition particle receptor; SR
Shan 2007, Names used: Ffh; FtsY; signal recognition particle; signal recognition particle receptor; SRP
Chandrasekar 2008, Names used: chloroplast signal recognition particle receptor [Arabidopsis thaliana]; cpFtsY [Arabidopsis thaliana]; FtsY [Escherichia coli, Arabidopsis thaliana]; signal recognition particle receptor [Escherichia coli, Arabidopsis thaliana]; SRP receptor [Escherichia coli, Arabidopsis thaliana]
Gawronski-Salerno 2007a, Names used: Ffh; FtsY; SRP GTPase
Salvetti 2007, Names used: FlhF; signal recognition particle-like GTPase
Gawronski-Salerno 2007b, Names used: FtsY (GTPase receptor, comprises a GTPase domain similar to Ffh); signal-recognition-particle GTPase; SRP GTPase
Siu 2007, Names used: signal recognition particle; SRP; SRP GTPase
Brooks 2009, Protein: srp14 (Q9P372)
Brooks 2009, Names used: signal recognition particle; SRP; SRP14 (signal recognition particle subunit); SRP21 (signal recognition particle subunit)
Abe 2008, Names used: signal recognition particle receptor beta subunit; SRbeta
Ananthamurthy 2008, Names used: chloroplast signal recognition particle; cpSRP; cpSRP43 (C-terminal domain of the 43 kDa subunit of the chloroplast signal recognition particle)
Rosch 2008, Names used: signal recognition particle [Streptococcus pyogenes]; SRP (the SRP includes three critical components, a protein (Ffh), an RNA (scRNA), and a membrane receptor (FtsY)) [Streptococcus pyogenes]
Marty 2009, Names used: chloroplast signal recognition particle; cpFtsY; cpSRP
Kathir 2008, Names used: chloroplast signal recognition particle; cpSRP43 (subunit); cpSRP54 (subunit)
Dalley 2008, Names used: signal recognition particle; SRP; Srp72p (subunit)
Maier 2008, Names used: signal recognition particle [Escherichia coli]; SRP [Escherichia coli]
Egea 2008a, Protein: srp54 (Q8U070)
Egea 2008a, Names used: Ffh; signal recognition particle; SRP; SRP19 (accessory subunit of the signal recognition particle, SRP54 and SRP19 are the two RNA binding components forming the core of the signal recognition particle, SRP19 acts as a molecular scaffold and a chaperone, assisting the SRP RNA in adopting the conformation required for its optimal interaction with the essential subunit SRP54, and proper assembly of a functional SRP); SRP54 (GTPase subunit of the signal recognition particle, SRP54 and SRP19 are the two RNA binding components forming the core of the signal recognition particle)
Egea 2008b, Protein: ftsY (Q8U051)
Egea 2008b, Names used: FtsY; signal recognition particle receptor; SRP
van Nues 2008, Names used: signal recognition particle [Saccharomyces cerevisiae]; SRP [Saccharomyces cerevisiae]; Srp72p [Saccharomyces cerevisiae]
Buskiewicz 2009, Names used: Ffh (in Escherichia col the SRP consists of 4.5S RNA (114 nucleotides) and a single protein, Ffh, which is responsible for signal sequence recognition) [Escherichia coli]; signal recognition particle [Escherichia coli]; SRP [Escherichia coli]
Stengel 2008, Protein: CAO (O22265)
Stengel 2008, Names used: chloroplast signal recognition particle protein; cpSRP43
Nguyen 2011, Protein: gene cpSRP54
Nguyen 2011, Names used: cpSRP54
Ataide 2011, Names used: SRP:SR GTPase; SRP:SR guanine triphosphatase
Shen 2013, Names used: SRP receptor GTPase